A mathematical model


Species
- ADP: initial 0; CHEBI:16761
- AMP: initial 0; CHEBI:16027
- ATP: initial 16.3; CHEBI:15422
- Lac: initial 0; fixed; CHEBI:28358
- NADH: initial 1; CHEBI:16908
- Pyr: initial 0; CHEBI:32816

Reactions
1. v_1: ATP <=> AMP
   rate = Vmapp1 * ATP / (Kmapp1 + ATP)
2. v_2: ATP + AMP <=> 2 ADP
   rate = Vm2 * ATP * AMP / (K + Km2ATP * AMP + Km2AMP * ATP + ATP * AMP)
3. v_3: ADP <=> ATP + Pyr
   rate = Vmapp3 * ADP / (Kmapp3 + ADP)
4. v_4: Pyr + NADH <=> Lac
   rate = k4 * Pyr

Parameters
K = 71000; Km2AMP = 110; Km2ATP = 25; Kmapp1 = 700; Kmapp3 = 260; Vm2 = 170; Vmapp1 = 2.3; Vmapp3 = 65; k4 = 5

This is valero (SBML model, repository ICB-DCM/solverstudy).